Organism: Homo sapiens
Category: Metabolite Pathway / Drug Action

## Compounds and other labels in the diagram
Dimethicone

Pathway: Dimethicone Drug Metabolism Action Pathway (SMP0144548)